One subsystem of Recon 2, a genome-scale metabolic model of Homo sapiens, version 2.04: 69 reactions and 26 genes.

1. acetylornithine deacetylase, EC 3.5.1.16
   H2O + N(2)-acetyl-L-ornithine => acetate + Ornithine  (cytosol)
   Genes: ACY1
   Evidence: PMID 2006156

2. RE2644, EC 3.5.1.15
   H2O + N-acetyl-L-asparagine <=> acetate + L-asparagine  (cytosol)
   Genes: ACY3
   Evidence: PMID 10837925, 8252036

3. glycine amidinotransferase (c), EC 2.1.4.1
   Glycine + L-argininium(1+) <=> Ornithine + guanidinoacetic acid  (cytosol)
   Genes: GATM
   Evidence: PMID 8547310

4. guanidinoacetate N-methyltransferase (c), EC 2.1.1.2
   S-Adenosyl-L-methionine + guanidinoacetic acid <=> H+ + S-Adenosyl-L-homocysteine + creatine  (cytosol)
   Genes: (GAMT) or (GAMT)
   Evidence: PMID 2001229

5. ATP Creatine kinase (c), EC 2.7.3.2
   ATP + creatine <=> ADP + N-phosphocreatinate(2-)  (cytosol)
   Genes: (CKB) or (CKM) and (CKB) or (CKM)
   Evidence: PMID 2883200, 3034271
   Note: kegg C02305 MJC SAB c

6. Creatinine synthase
   N-phosphocreatinate(2-) => H+ + phosphate + creatinine  (cytosol)

7. Creatine transport to/from mitochondria via diffusion
   creatine [cytosol] => creatine [mitochondrion]
   Evidence: PMID 14977199, 3896131

8. ATP Creatine kinase, EC 2.7.3.2
   ATP + creatine <=> ADP + N-phosphocreatinate(2-)  (mitochondrion)
   Genes: (CKMT1B) or (CKMT2) or (CKMT1A)
   Evidence: PMID 1917943, 2914937
   Note: kegg C02305 MJC

9. Phosphocreatine transport to/from mitochondria via diffusion
   N-phosphocreatinate(2-) [mitochondrion] => N-phosphocreatinate(2-) [cytosol]
   Evidence: PMID 14977199, 3896131

10. Ornithine Decarboxylase, EC 4.1.1.17
   H+ + Ornithine => CO2 + Putrescine  (cytosol)
   Genes: ODC1
   Evidence: PMID 2317811
   Note: JLR- added proton to balance

11. spermidine synthase, EC 2.5.1.16
   S-Adenosylmethioninamine + Putrescine => H+ + 5-Methylthioadenosine + Spermidine  (cytosol)
   Genes: SRM
   Evidence: PMID 2069720, 8343131

12. spermine synthase, EC 2.5.1.22
   S-Adenosylmethioninamine + Spermidine => H+ + spermine(4+) + 5-Methylthioadenosine  (cytosol)
   Genes: (SMS) or (SRM)
   Evidence: PMID 7546290

13. RE0688, EC 1.4.3.6
   H2O + O2 + spermine(4+) => Hydrogen peroxide + Ammonium + spermine monoaldehyde  (cytosol)
   Genes: AOC3
   Evidence: PMID 10047787, 7040832

14. RE0827, EC 1.4.3.6
   H2O + O2 + spermine monoaldehyde => Hydrogen peroxide + Ammonium + spermine dialdehyde  (cytosol)
   Genes: AOC3
   Evidence: PMID 10047787, 7040832

15. RE2335
   H2O + NAD+ + spermine monoaldehyde <=> 2 H+ + NADH + spermic acid 1  (cytosol)
   Evidence: PMID 10047787, 7040832

16. RE0689, EC 1.4.3.6
   H2O + O2 + Spermidine => Hydrogen peroxide + Ammonium + spermidine monoaldehyde 2  (cytosol)
   Genes: AOC3
   Evidence: PMID 10047787, 7040832

17. RE0690, EC 1.4.3.6
   H2O + O2 + spermidine monoaldehyde 2 => Hydrogen peroxide + Ammonium + spermidine dialdehyde  (cytosol)
   Genes: AOC3
   Evidence: PMID 10047787, 7040832
   Note: IT - 12dgr120 refers to 1,2-Diacyl-sn-glycerol (didodecanoyl, n-C12:0)

18. RE2334
   H2O + NAD+ + spermidine monoaldehyde 2 <=> 2 H+ + NADH + isoputreanine  (cytosol)
   Evidence: PMID 10047787, 7040832

19. RE0828, EC 1.4.3.6
   H2O + O2 + Spermidine => Hydrogen peroxide + Ammonium + spermidine monoaldehyde 1  (cytosol)
   Genes: AOC3
   Evidence: PMID 10047787, 7040832

20. RE2333
   H2O + NAD+ + spermidine monoaldehyde 1 <=> 2 H+ + NADH + putreanine  (cytosol)
   Evidence: PMID 10047787, 7040832

21. RE3367, EC 1.4.3.6
   H2O + O2 + spermidine monoaldehyde 1 => Hydrogen peroxide + Ammonium + spermidine dialdehyde  (cytosol)
   Genes: AOC3
   Evidence: PMID 10047787, 7040832

22. RE1234, EC 2.3.1.57
   Acetyl-CoA + Spermidine <=> H+ + CoA + N(1)-acetylspermidinium(2+)  (cytosol)
   Evidence: PMID 10978316
   Note: IT - fixed proton

23. RE1236
   Acetyl-CoA + N(1)-acetylspermidinium(2+) <=> H+ + CoA + N1,N8-diacetylspermidine  (cytosol)
   Note: IT - fixed proton

24. RE1537, EC 1.5.3.11
   H2O + O2 + N(1)-acetylspermidinium(2+) => Hydrogen peroxide + Putrescine + acetamidopropanal  (cytosol)
   Evidence: PMID 11454677, 9359869

25. RE1235
   Acetyl-CoA + Spermidine <=> H+ + CoA + N(8)-acetylspermidinium(2+)  (cytosol)
   Note: IT - fixed proton

26. RE1897, EC 2.5.1.46
   NAD+ + Spermidine <=> H+ + NADH + N-[(E)-4-ammoniobutylidene]propane-1,3-diaminium  (cytosol)
   Evidence: PMID 9188485

27. RE1898, EC 2.5.1.46
   N-[(E)-4-ammoniobutylidene]propane-1,3-diaminium <=> trimethylenediaminium + 1-pyrrolinium  (cytosol)
   Evidence: PMID 9188485

28. RE1899, EC 2.5.1.46
   L-lysinium(1+) + Spermidine <=> trimethylenediaminium + deoxyhypusine  (cytosol)
   Evidence: PMID 9188485

29. RE0691, EC 2.6.1.82
   4-Aminobutanal <=> H2O + 1-pyrrolinium  (cytosol)
   Evidence: PMID 10047787, 7040832

30. N-acetyl-g-glutamyl-phosphate reductase, irreversible, mitochondrial, EC 1.2.1.38
   H+ + NADPH + N-acetyl-L-gamma-glutamyl phosphate(3-) => NADP+ + phosphate + 2-acetamido-5-oxopentanoate  (mitochondrion)
   Genes: ALDH18A1

31. arginase, EC 3.5.3.1
   H2O + L-argininium(1+) => Ornithine + Urea  (cytosol)
   Genes: (ARG1) or (ARG2)
   Evidence: PMID 1008818

32. Urea transport via diffusion
   Urea [cytosol] <=> Urea [mitochondrion]
   Genes: AQP9
   Evidence: PMID 12096044, 16126913, 9733774

33. arginase (m), EC 3.5.3.1
   H2O + L-argininium(1+) => Urea + Ornithine  (mitochondrion)
   Genes: ARG2
   Evidence: PMID 9144563

34. ornithine carbamoyltransferase, irreversible, EC 2.1.3.3
   Ornithine + Carbamoyl phosphate => H+ + phosphate + L-citrulline  (mitochondrion)
   Genes: OTC
   Evidence: PMID 12538786, 6372096

35. ornithine transaminase reversible (m), EC 2.6.1.13
   2-Oxoglutarate + Ornithine <=> L-glutamate(1-) + L-Glutamate 5-semialdehyde  (mitochondrion)
   Genes: OAT
   Evidence: PMID 9514741
   Note: kh 1/7/03 SAB m

36. L-Glutamate 5-semialdehyde:NAD+ oxidoreductase Arginine and proline metabolism EC:1.5.1.12
   H2O + NAD+ + L-Glutamate 5-semialdehyde <=> 2 H+ + NADH + L-glutamate(1-)  (mitochondrion)
   Genes: ALDH4A1
   Evidence: PMID 1286669, 2211729

37. N-acteylglutamate synthase, mitochondrial, EC 2.3.1.1
   L-glutamate(1-) + Acetyl-CoA => H+ + CoA + N-acetyl-L-glutamate(2-)  (mitochondrion)
   Genes: NAGS
   Evidence: PMID 12459178

38. glutamate 5-kinase (m), EC 2.7.2.11
   L-glutamate(1-) + ATP => ADP + L-Glutamate 5-phosphate  (mitochondrion)
   Genes: ALDH18A1
   Evidence: PMID 10037775

39. glutamate-5-semialdehyde dehydrogenase (m), EC 1.2.1.41
   H+ + NADPH + L-Glutamate 5-phosphate => NADP+ + phosphate + L-Glutamate 5-semialdehyde  (mitochondrion)
   Genes: ALDH18A1
   Evidence: PMID 10037775
   Note: SAB m TDV: name change from G5SDm

40. L-glutamate 5-semialdehyde dehydratase (spontaneous)
   L-Glutamate 5-semialdehyde => H2O + H+ + 1-Pyrroline-5-carboxylate  (cytosol)
   Evidence: PMID 10037775
   Note: Needed in L-proline biosynthesis

41. Sarcosine dehydrogenase (m), EC 1.5.99.2
   FAD + Sarcosine + 5,6,7,8-Tetrahydrofolate => FADH2 + Glycine + 5,10-Methylenetetrahydrofolate  (mitochondrion)
   Genes: SARDH
   Evidence: PMID 10444331
   Note: SAB EC # is questionable overall reaction is questionable

42. Carbon-dioxide:ammonia ligase (ADP-forming,carbamate-phosphorylating) Urea cycle and metabolism of amino groups / Nitrogen metabolism EC:6.3.4.16
   H2O + CO2 + 2 ATP + Ammonium => 3 H+ + 2 ADP + phosphate + Carbamoyl phosphate  (mitochondrion)
   Genes: CPS1
   Evidence: PMID 15897806, 175068, 2893372, 3886433, 4347313, 7248316

43. L-Glutamine:pyruvate aminotransferase Glutamate metabolism EC:2.6.1.15
   pyruvate + L-glutamine => L-alanine + 2-oxoglutaramate  (cytosol)
   Evidence: PMID 12850267, 1296212, 3003500, 4762917, 4797019, 4822504, 5059882

44. 2-Oxoglutaramate amidohydrolase Glutamate metabolism EC:3.5.1.3
   H2O + 2-oxoglutaramate => Ammonium + 2-Oxoglutarate  (cytosol)
   Genes: NIT2
   Evidence: PMID 3003502, 319948, 4436326, 5114531, 894284

45. RE2034, EC 2.6.1.2
   2-Oxoglutarate + (S)-2-Aminobutanoate <=> 2-Oxobutanoate + L-glutamate(1-)  (cytosol)
   Evidence: PMID 6820415

46. L-Glutamine:pyruvate aminotransferase Glutamate metabolism EC:2.6.1.15
   pyruvate + L-glutamine => L-alanine + 2-oxoglutaramate  (mitochondrion)
   Evidence: PMID 12850267, 1296212, 3003500, 4762917, 4797019, 4822504, 5059882

47. 2-Oxoglutaramate amidohydrolase Glutamate metabolism EC:3.5.1.3
   H2O + 2-oxoglutaramate => 2-Oxoglutarate + Ammonium  (mitochondrion)
   Genes: NIT2
   Evidence: PMID 3003502, 319948, 4436326, 5114531, 894284

48. RE0688, EC 1.4.3.6
   H2O + spermine(4+) + O2 => Ammonium + Hydrogen peroxide + spermine monoaldehyde  (extracellular space)
   Genes: AOC1
   Evidence: PMID 10047787, 7040832

49. RE0827, EC 1.4.3.6
   H2O + O2 + spermine monoaldehyde => Ammonium + Hydrogen peroxide + spermine dialdehyde  (extracellular space)
   Genes: AOC1
   Evidence: PMID 10047787, 7040832

50. RE0688, EC 1.4.3.6
   O2 + H2O + spermine(4+) => Hydrogen peroxide + Ammonium + spermine monoaldehyde  (peroxisome)
   Genes: AOC1
   Evidence: PMID 10047787, 7040832

51. RE0827, EC 1.4.3.6
   O2 + H2O + spermine monoaldehyde => Hydrogen peroxide + Ammonium + spermine dialdehyde  (peroxisome)
   Genes: AOC1
   Evidence: PMID 10047787, 7040832

52. RE0689, EC 1.4.3.6
   H2O + O2 + Spermidine => Ammonium + Hydrogen peroxide + spermidine monoaldehyde 2  (extracellular space)
   Genes: AOC1
   Evidence: PMID 10047787, 7040832

53. RE0690, EC 1.4.3.6
   H2O + O2 + spermidine monoaldehyde 2 => Ammonium + Hydrogen peroxide + spermidine dialdehyde  (extracellular space)
   Genes: AOC1
   Evidence: PMID 10047787, 7040832

54. RE0828, EC 1.4.3.6
   H2O + O2 + Spermidine => Ammonium + Hydrogen peroxide + spermidine monoaldehyde 1  (extracellular space)
   Genes: AOC1
   Evidence: PMID 10047787, 7040832

55. RE3367, EC 1.4.3.6
   H2O + O2 + spermidine monoaldehyde 1 => Ammonium + Hydrogen peroxide + spermidine dialdehyde  (extracellular space)
   Genes: AOC1
   Evidence: PMID 10047787, 7040832

56. RE1238, EC 2.3.1.57
   Acetyl-CoA + spermine(4+) <=> H+ + CoA + N(1)-acetylsperminium(3+)  (peroxisome)
   Evidence: PMID 10978316
   Note: IT - fixed proton

57. RE1539, EC 1.5.3.11
   O2 + H2O + N(1)-acetylsperminium(3+) => Hydrogen peroxide + Spermidine + acetamidopropanal  (peroxisome)
   Genes: PAOX
   Evidence: PMID 11454677, 9359869

58. RE0689, EC 1.4.3.6
   O2 + H2O + Spermidine => Hydrogen peroxide + Ammonium + spermidine monoaldehyde 2  (peroxisome)
   Genes: AOC1
   Evidence: PMID 10047787, 7040832

59. RE0690, EC 1.4.3.6
   O2 + H2O + spermidine monoaldehyde 2 => Hydrogen peroxide + Ammonium + spermidine dialdehyde  (peroxisome)
   Genes: AOC1
   Evidence: PMID 10047787, 7040832

60. RE0828, EC 1.4.3.6
   O2 + H2O + Spermidine => Hydrogen peroxide + Ammonium + spermidine monoaldehyde 1  (peroxisome)
   Genes: AOC1
   Evidence: PMID 10047787, 7040832

61. RE3367, EC 1.4.3.6
   O2 + H2O + spermidine monoaldehyde 1 => Hydrogen peroxide + Ammonium + spermidine dialdehyde  (peroxisome)
   Genes: AOC1
   Evidence: PMID 10047787, 7040832

62. RE1240
   Acetyl-CoA + N(1)-acetylsperminium(3+) <=> H+ + CoA + N(1),N(12)-diacetylsperminium(2+)  (cytosol)
   Note: IT - fixed proton

63. RE1538, EC 1.5.3.11
   H2O + O2 + N(1),N(12)-diacetylsperminium(2+) => Hydrogen peroxide + N(1)-acetylspermidinium(2+) + acetamidopropanal  (cytosol)
   Evidence: PMID 11454677, 9359869

64. RE1538, EC 1.5.3.11
   O2 + H2O + N(1),N(12)-diacetylsperminium(2+) => Hydrogen peroxide + N(1)-acetylspermidinium(2+) + acetamidopropanal  (peroxisome)
   Genes: PAOX
   Evidence: PMID 11454677, 9359869

65. RE1537, EC 1.5.3.11
   O2 + H2O + N(1)-acetylspermidinium(2+) => Hydrogen peroxide + Putrescine + acetamidopropanal  (peroxisome)
   Genes: PAOX
   Evidence: PMID 11454677, 9359869

66. RE1539, EC 1.5.3.11
   H2O + O2 + N(1)-acetylsperminium(3+) => Hydrogen peroxide + Spermidine + acetamidopropanal  (cytosol)
   Evidence: PMID 11454677, 9359869

67. RE2032, EC 2.3.1.1
   Acetyl-CoA + L-asparagine <=> H+ + CoA + N-acetyl-L-asparagine  (mitochondrion)
   Genes: NAGS
   Evidence: PMID 12459178, 12594532

68. RE2040, EC 2.3.2.4
   gama-L-glutamyl-L-alpha-aminobutyrate <=> 5-oxoprolinate + (S)-2-Aminobutanoate  (cytosol)
   Evidence: PMID 2570694, 6150932

69. RE2041, EC 2.3.2.4
   gama-glutamylglutathione <=> Reduced glutathione + 5-oxoprolinate  (cytosol)
   Evidence: PMID 2570694, 6150932

Genes: NAGS, ACY1, ALDH18A1, ARG1, ARG2, CKMT1B, CKMT2, CKMT1A, CKB, CKM, GAMT, GATM, OTC, ODC1, OAT, SARDH, SRM, SMS, AQP9, CPS1, ALDH4A1, NIT2, AOC3, AOC1, PAOX, ACY3

Subsystem: Urea cycle